Beta-arrestin-2 (gene ARRB2, UniProt P32120, HMDBP14515); also called Arrestin beta-2, Arrestin-3

Organism: Bos taurus
Specific function: Functions in regulating agonist-mediated G-protein coupled receptor (GPCR) signaling by mediating both receptor desensitization and resensitization processes. During homologous desensitization, beta-arrestins bind to the GPRK-phosphorylated receptor and sterically preclude its coupling to the cognate G-protein; the binding appears to require additional receptor determinants exposed only in the active receptor conformation. The beta-arrestins target many receptors for internalization by acting as endocytic adapters (CLASPs, clathrin-associated sorting proteins) and recruiting the GPRCs to the adapter protein 2 complex 2 (AP-2) in clathrin-coated pits (CCPs). However, the extent of beta-arrestin involvement appears to vary significantly depending on the receptor, agonist and cell type. Internalized arrestin-receptor complexes traffic to intracellular endosomes, where they remain uncoupled from G-proteins. Two different modes of arrestin-mediated internalization occur. Class A receptors, like ADRB2, OPRM1, ENDRA, D1AR and ADRA1B dissociate from beta-arrestin at or near the plasma membrane and undergo rapid recycling. Class B receptors, like AVPR2, AGTR1, NTSR1, TRHR and TACR1 internalize as a complex with arrestin and traffic with it to endosomal vesicles, presumably as desensitized receptors, for extended periods of time. Receptor resensitization then requires that receptor-bound arrestin is removed so that the receptor can be dephosphorylated and returned to the plasma membrane. Mediates endocytosis of CCR7 following ligation of CCL19 but not CCL21. Involved in internalization of P2RY1, P2RY4, P2RY6 and P2RY11 and ATP-stimulated internalization of P2RY2. Involved in phosphorylation-dependent internalization of OPRD1 and subsequent recycling or degradation. Involved in ubiquitination of IGF1R. Beta-arrestins function as multivalent adapter proteins that can switch the GPCR from a G-protein signaling mode that transmits short-lived signals from the plasma membrane via small molecule second messengers and ion channels to a beta-arrestin signaling mode that transmits a distinct set of signals that are initiated as the receptor internalizes and transits the intracellular compartment. Acts as signaling scaffold for MAPK pathways such as MAPK1/3 (ERK1/2) and MAPK10 (JNK3). ERK1/2 and JNK3 activated by the beta-arrestin scaffold are largely excluded from the nucleus and confined to cytoplasmic locations such as endocytic vesicles, also called beta-arrestin signalosomes. Acts as signaling scaffold for the AKT1 pathway. GPCRs for which the beta-arrestin-mediated signaling relies on both ARRB1 and ARRB2 (codependent regulation) include ADRB2, F2RL1 and PTH1R. For some GPCRs the beta-arrestin-mediated signaling relies on either ARRB1 or ARRB2 and is inhibited by the other respective beta-arrestin form (reciprocal regulation). Increases ERK1/2 signaling in AGTR1- and AVPR2-mediated activation (reciprocal regulation). Involved in CCR7-mediated ERK1/2 signaling involving ligand CCL19. Is involved in type-1A angiotensin II receptor/AGTR1-mediated ERK activity. Is involved in type-1A angiotensin II receptor/AGTR1-mediated MAPK10 activity. Is involved in dopamine-stimulated AKT1 activity in the striatum by disrupting the association of AKT1 with its negative regulator PP2A. Involved in AGTR1-mediated chemotaxis. Appears to function as signaling scaffold involved in regulation of MIP-1-beta-stimulated CCR5-dependent chemotaxis. Involved in attenuation of NF-kappa-B-dependent transcription in response to GPCR or cytokine stimulation by interacting with and stabilizing CHUK. Suppresses UV-induced NF-kappa-B-dependent activation by interacting with CHUK. The function is promoted by stimulation of ADRB2 and dephosphorylation of ARRB2. Involved in p53/TP53-mediated apoptosis by regulating MDM2 and reducing the MDM2-mediated degradation of p53/TP53. May serve as nuclear messenger for GPCRs. Upon stimulation of OR1D2, may be involved in regulation of gene expression during the early processes of fertilization. Also involved in regulation of receptors other than GPCRs. Involved in endocytosis of TGFBR2 and TGFBR3 and down-regulates TGF-beta signaling such as NF-kappa-B activation. Involved in endocytosis of low-density lipoprotein receptor/LDLR. Involved in endocytosis of smoothened homolog/Smo, which also requires GRK2. Involved in endocytosis of SLC9A5. Involved in endocytosis of ENG and subsequent TGF-beta-mediated ERK activation and migration of epithelial cells. Involved in Toll-like receptor and IL-1 receptor signaling through the interaction with TRAF6 which prevents TRAF6 autoubiquitination and oligomerization required for activation of NF-kappa-B and JUN. Involved in insulin resistance by acting as insulin-induced signaling scaffold for SRC, AKT1 and INSR. Involved in regulation of inhibitory signaling of natural killer cells by recruiting PTPN6 and PTPN11 to KIR2DL1. Involved in IL8-mediated granule release in neutrophils. Involved in the internalization of the atypical chemokine receptor ACKR3 (By similarity). Acts as an adapter protein coupling FFAR4 receptor to specific downstream signaling pathways, as well as mediating receptor endocytosis. During the activation step of NLRP3 inflammasome, directly associates with NLRP3 leading to inhibition of proinflammatory cytokine release and inhibition of inflammation.
Domains: Arrestin_C; (PF02752), Arrestin_N (PF00339)

Associated metabolites:
TGF-beta

Gene Ontology:
Biological process: G-protein coupled receptor internalization; protein transport; desensitization of G protein-coupled receptor signaling pathway; signal transduction; receptor internalization; positive regulation of receptor internalization; positive regulation of ERK1 and ERK2 cascade
Cellular component: nucleus; cytoplasm; coated pit; endocytic vesicle
Molecular function: G protein-coupled receptor binding; phosphatidylinositol-3,4,5-trisphosphate binding; angiotensin receptor binding; phosphatidylinositol binding; inositol hexakisphosphate binding

References:
PMID 18435604, PMID 7822302, PMID 9767391, PMID 8340388, PMID 9169476, PMID 10022830, PMID 10085139, PMID 10521508, PMID 12850288, PMID 18703513, PMID 18802075, PMID 19332542